Comparison of Expression Profiles in Ovarian Epithelium In Vivo and Ovarian Cancer Identifies Novel Candidate Genes Involved in Disease Pathogenesis
Comparison of Expression Profiles in Ovarian Epithelium In Vivo and Ovarian Cancer Identifies Novel Candidate Genes Involved in Disease Pathogenesis. Catherine Emmanuel, et al. PLoS One. 2011;6(3):e17617. PMC3057977, F3

Genes with vertical red bars adjacent are those which we identified as being regulated during the estrous cycle and are upregulated in ovarian cancer.

Text mining of the figure suggests these Homo sapiens genes: RAN, CDK1, CSE1L, RCC1, APC, CDC20, TPX2, NUMA1, CS
Text mining of the figure suggests these Mus musculus genes: Ran, Cdk1, Dctn2, Cse1l, Rcc1, Apc, Cdc20, Tpx2, Numa1, ras, Cm, Cs
